# SEC16B
Organism: Homo sapiens
Identifier: Q96JE7
Protein name: Protein transport protein Sec16B

Regulation collected from pathway and interaction resources:
- TFG (Protein TFG) activates SEC16B [SIGNOR; PMID 21478858]
- AR (Androgen receptor) regulates transcription of SEC16B [HTRIdb; PMID 20610535]
- E2F4 (Transcription factor E2F4) regulates transcription of SEC16B [HTRIdb; PMID 17531812]
- FOXP3 (Forkhead box protein P3) regulates transcription of SEC16B [HTRIdb; PMID 20554955]
- Binding partners, no direction known: SEC13 [HINT, HPRD, IntAct, SPIKE; PMID 33961781, 16189514, 25416956, 17145710]

Intercellular roles and location: intracellular